Glutathione metabolism in Clostridium luticellarii
Subsystem of Scott2024 - Genome-scale metabolic model of Clostridium luticellarii (BioModels MODEL2411260001), a genome-scale metabolic model of Clostridium luticellarii. It holds 3 reactions and 3 genes.
The model assigns no subsystems; reactions are grouped by the KEGG pathway of their KEGG reaction, so a group may be only a fragment of its pathway.

- 6-Phospho-D-gluconate + NADP+ -> CO2 + NADPH + D-Ribulose 5-phosphate in the cytosol. Phosphogluconate dehydrogenase (EC 1.1.1.44, 1.1.1.351), encoded by CLJU_RS05685.
- H+ + Ornithine -> CO2 + Putrescine in the cytosol. Ornithine Decarboxylase (EC 4.1.1.17), encoded by CLJU_RS16870.
- S-Adenosylmethioninamine + Putrescine -> 5-Methylthioadenosine + H+ + Spermidine in the cytosol. Spermidine synthase (EC 2.5.1.16), encoded by PRR86300.1.